xyloglucan
Mus musculus, Comparative Toxicogenomics Database, MeSH C029353

Xyloglucan results in increased secretion of protein:
- Il1b, Il6, Tnf (PMID 20888807)
